Metabolic pathway of glucose fermentation by Cac (based on Papoutsakis [43])
Optimization-based framework with flux balance analysis (FBA) and metabolic pathway analysis (MPA) for identifying metabolic objective functions. Ching-Mei Wen, et al. PLoS Comput Biol. 2025 Oct;21(10). PMC12578352, F2

The key extracellular metabolites, highlighted in pink
